Possible Homo sapiens genes, matched automatically to the figure's text: LIF, LIFR, EGF, EGFR, TGFBR1, STAT3, SMAD2, SMAD3, SMAD4, SOX2

Caption: Tannic acid (TA) acts as a repressor for multiple proteins essential in several oncological signaling pathways. TA inhibits SMAD-dependent gene transcription in response to TGF-β, therefore inhibiting the transcription of TGF-β target genes. TA also inhibits VEGF/VEGFR, inhibiting a major angiogenesis signaling pathway in cancer. Moreover, TA inhibits the expression of SOX2 gene and inhibits EGF/EGFR signaling pathway and consequently cell growth and proliferation.
Paper: Recent Advances in Tannic Acid (Gallotannin) Anticancer Activities and Drug Delivery Systems for Efficacy Improvement; A Comprehensive Review. Rana A. Youness, et al. Molecules. 2021 Mar;26(5):1486. PMC7967207, Figure 1
Pathway figure: Tannic acid (TA) acts as a repressor for multiple proteins essential in several oncological signaling pathways
